Cell Envelope Biosynthesis in Shigella flexneri 5 str. 8401
Subsystem of iSFV_1184, a genome-scale metabolic model of Shigella flexneri 5 str. 8401. It holds 132 reactions and 50 genes.

1. 3-oxoacyl-[acyl-carrier-protein] reductase (n-C4:0) (3OAR40), EC 1.1.1.100
   Acetoacetyl-ACP + H+ + NADPH <-> (3R)-3-Hydroxyacyl-[acyl-carrier protein] + NADP+  (cytosol)
   Genes: fabG

2. 3-hydroxyacyl-[acyl-carrier-protein] dehydratase (n-C4:0) (3HAD40), EC 4.2.1.58
   (3R)-3-Hydroxyacyl-[acyl-carrier protein] -> But-2-enoyl-[acyl-carrier protein] + H2O  (cytosol)
   Genes: fabA or fabZ

3. Enoyl-[acyl-carrier-protein] reductase (NADH) (n-C4:0) (EAR40x), EC 2.3.1.-
   But-2-enoyl-[acyl-carrier protein] + H+ + NADH -> Butyryl-ACP (n-C4:0ACP) + NAD+  (cytosol)
   Genes: fabI

4. 3-oxoacyl-[acyl-carrier-protein] synthase (n-C6:0) (3OAS60), EC 2.3.1.86
   Butyryl-ACP (n-C4:0ACP) + H+ + Malonyl-[acyl-carrier protein] -> 3-Oxohexanoyl-[acyl-carrier protein] + Acyl carrier protein + CO2  (cytosol)
   Genes: fabF or fabB

5. 3-oxoacyl-[acyl-carrier-protein] reductase (n-C6:0) (3OAR60), EC 2.3.1.86, 2.3.1.-, 2.3.1.85, 1.1.1.100
   3-Oxohexanoyl-[acyl-carrier protein] + H+ + NADPH <-> (R)-3-Hydroxyhexanoyl-[acyl-carrier protein] + NADP+  (cytosol)
   Genes: fabG

6. 3-hydroxyacyl-[acyl-carrier-protein] dehydratase (n-C6:0) (3HAD60), EC 2.3.1.85, 4.2.1.58, 2.3.1.86, 4.2.1.59, 2.3.1.-
   (R)-3-Hydroxyhexanoyl-[acyl-carrier protein] -> H2O + Trans-Hex-2-enoyl-[acyl-carrier protein]  (cytosol)
   Genes: fabA or fabZ

7. Enoyl-[acyl-carrier-protein] reductase (NADH) (n-C6:0) (EAR60x), EC 2.3.1.-
   H+ + NADH + Trans-Hex-2-enoyl-[acyl-carrier protein] -> Hexanoyl-ACP (n-C6:0ACP) + NAD+  (cytosol)
   Genes: fabI

8. 3-oxoacyl-[acyl-carrier-protein] synthase (n-C8:0) (3OAS80), EC 2.3.1.86
   H+ + Hexanoyl-ACP (n-C6:0ACP) + Malonyl-[acyl-carrier protein] -> 3-Oxooctanoyl-[acyl-carrier protein] + Acyl carrier protein + CO2  (cytosol)
   Genes: fabB or fabF

9. 3-oxoacyl-[acyl-carrier-protein] reductase (n-C8:0) (3OAR80), EC 2.3.1.86, 2.3.1.-, 2.3.1.85, 1.1.1.100
   3-Oxooctanoyl-[acyl-carrier protein] + H+ + NADPH <-> (R)-3-Hydroxyoctanoyl-[acyl-carrier protein] + NADP+  (cytosol)
   Genes: fabG

10. 3-hydroxyacyl-[acyl-carrier-protein] dehydratase (n-C8:0) (3HAD80), EC 2.3.1.85, 4.2.1.58, 2.3.1.86, 4.2.1.61, 4.2.1.59, 2.3.1.-
   (R)-3-Hydroxyoctanoyl-[acyl-carrier protein] -> H2O + Trans-Oct-2-enoyl-[acyl-carrier protein]  (cytosol)
   Genes: fabA or fabZ

11. Enoyl-[acyl-carrier-protein] reductase (NADH) (n-C8:0) (EAR80x), EC 2.3.1.-
   H+ + NADH + Trans-Oct-2-enoyl-[acyl-carrier protein] -> NAD+ + Octanoyl-ACP (n-C8:0ACP)  (cytosol)
   Genes: fabI

12. 3-oxoacyl-[acyl-carrier-protein] synthase (n-C10:0) (3OAS100), EC 2.3.1.86
   H+ + Malonyl-[acyl-carrier protein] + Octanoyl-ACP (n-C8:0ACP) -> 3-Oxodecanoyl-[acyl-carrier protein] + Acyl carrier protein + CO2  (cytosol)
   Genes: fabB or fabF

13. 3-oxoacyl-[acyl-carrier-protein] reductase (n-C10:0) (3OAR100), EC 2.3.1.86, 2.3.1.-, 2.3.1.85, 1.1.1.100
   3-Oxodecanoyl-[acyl-carrier protein] + H+ + NADPH <-> (R)-3-Hydroxydecanoyl-[acyl-carrier protein] + NADP+  (cytosol)
   Genes: fabG

14. 3-hydroxyacyl-[acyl-carrier-protein] dehydratase (n-C10:0) (3HAD100), EC 2.3.1.85, 4.2.1.58, 4.2.1.60, 2.3.1.86, 4.2.1.61, 4.2.1.59, 2.3.1.-
   (R)-3-Hydroxydecanoyl-[acyl-carrier protein] -> H2O + Trans-Dec-2-enoyl-[acyl-carrier protein]  (cytosol)
   Genes: fabA or fabZ

15. Enoyl-[acyl-carrier-protein] reductase (NADH) (n-C10:0) (EAR100x), EC 2.3.1.-
   H+ + NADH + Trans-Dec-2-enoyl-[acyl-carrier protein] -> Decanoyl-ACP (n-C10:0ACP) + NAD+  (cytosol)
   Genes: fabI

16. 3-oxoacyl-[acyl-carrier-protein] synthase (n-C12:0) (3OAS120), EC 2.3.1.86
   Decanoyl-ACP (n-C10:0ACP) + H+ + Malonyl-[acyl-carrier protein] -> 3-Oxododecanoyl-[acyl-carrier protein] + Acyl carrier protein + CO2  (cytosol)
   Genes: fabF or fabB

17. 3-oxoacyl-[acyl-carrier-protein] reductase (n-C12:0) (3OAR120), EC 2.3.1.86, 2.3.1.-, 2.3.1.85, 1.1.1.100
   3-Oxododecanoyl-[acyl-carrier protein] + H+ + NADPH <-> (R)-3-Hydroxydodecanoyl-[acyl-carrier protein] + NADP+  (cytosol)
   Genes: fabG

18. 3-hydroxyacyl-[acyl-carrier-protein] dehydratase (n-C12:0) (3HAD120), EC 2.3.1.85, 4.2.1.58, 4.2.1.60, 2.3.1.86, 4.2.1.61, 4.2.1.59, 2.3.1.-
   (R)-3-Hydroxydodecanoyl-[acyl-carrier protein] -> H2O + Trans-Dodec-2-enoyl-[acyl-carrier protein]  (cytosol)
   Genes: fabZ or fabA

19. Enoyl-[acyl-carrier-protein] reductase (NADH) (n-C12:0) (EAR120x), EC 2.3.1.-
   H+ + NADH + Trans-Dodec-2-enoyl-[acyl-carrier protein] -> Dodecanoyl-ACP (n-C12:0ACP) + NAD+  (cytosol)
   Genes: fabI

20. 3-oxoacyl-[acyl-carrier-protein] synthase (n-C14:0) (3OAS140), EC 2.3.1.86
   Dodecanoyl-ACP (n-C12:0ACP) + H+ + Malonyl-[acyl-carrier protein] -> 3-Oxotetradecanoyl-[acyl-carrier protein] + Acyl carrier protein + CO2  (cytosol)
   Genes: fabB or fabF

21. 3-oxoacyl-[acyl-carrier-protein] reductase (n-C14:0) (3OAR140), EC 2.3.1.86, 2.3.1.-, 2.3.1.85, 1.1.1.100
   3-Oxotetradecanoyl-[acyl-carrier protein] + H+ + NADPH <-> (R)-3-Hydroxytetradecanoyl-[acyl-carrier protein] + NADP+  (cytosol)
   Genes: fabG

22. 3-hydroxyacyl-[acyl-carrier-protein] dehydratase (n-C14:0) (3HAD140), EC 2.3.1.85, 2.3.1.86, 4.2.1.61, 4.2.1.59, 2.3.1.-
   (R)-3-Hydroxytetradecanoyl-[acyl-carrier protein] -> H2O + Trans-Tetradec-2-enoyl-[acyl-carrier protein]  (cytosol)
   Genes: fabA or fabZ

23. Enoyl-[acyl-carrier-protein] reductase (NADH) (n-C14:0) (EAR140x), EC 2.3.1.-
   H+ + NADH + Trans-Tetradec-2-enoyl-[acyl-carrier protein] -> Myristoyl-ACP (n-C14:0ACP) + NAD+  (cytosol)
   Genes: fabI

24. 3-oxoacyl-[acyl-carrier-protein] synthase (n-C16:0) (3OAS160), EC 2.3.1.86
   H+ + Malonyl-[acyl-carrier protein] + Myristoyl-ACP (n-C14:0ACP) -> 3-Oxohexadecanoyl-[acyl-carrier protein] + Acyl carrier protein + CO2  (cytosol)
   Genes: fabB or fabF

25. 3-oxoacyl-[acyl-carrier-protein] reductase (n-C16:0) (3OAR160), EC 2.3.1.86, 2.3.1.-, 2.3.1.85, 1.1.1.100
   3-Oxohexadecanoyl-[acyl-carrier protein] + H+ + NADPH <-> R-3-hydroxypalmitoyl-[acyl-carrier protein] + NADP+  (cytosol)
   Genes: fabG

26. 3-hydroxyacyl-[acyl-carrier-protein] dehydratase (n-C16:0) (3HAD160), EC 2.3.1.85, 2.3.1.86, 4.2.1.61, 4.2.1.59, 2.3.1.-
   R-3-hydroxypalmitoyl-[acyl-carrier protein] -> H2O + Trans-Hexadec-2-enoyl-[acyl-carrier protein]  (cytosol)
   Genes: fabA or fabZ

27. Enoyl-[acyl-carrier-protein] reductase (NADH) (n-C16:0) (EAR160x), EC 1.3.1.9
   H+ + NADH + Trans-Hexadec-2-enoyl-[acyl-carrier protein] -> NAD+ + Palmitoyl-ACP (n-C16:0ACP)  (cytosol)
   Genes: fabI

28. 3-oxoacyl-[acyl-carrier-protein] synthase (n-C18:0) (3OAS180), EC 2.3.1.41
   H+ + Malonyl-[acyl-carrier protein] + Palmitoyl-ACP (n-C16:0ACP) -> 3-Oxooctadecanoyl-[acyl-carrier protein] + Acyl carrier protein + CO2  (cytosol)
   Genes: fabF or fabB

29. 3-oxoacyl-[acyl-carrier-protein] reductase (n-C18:0) (3OAR180), EC 1.1.1.100
   3-Oxooctadecanoyl-[acyl-carrier protein] + H+ + NADPH <-> (R)-3-Hydroxyoctadecanoyl-[acyl-carrier protein] + NADP+  (cytosol)
   Genes: fabG

30. 3-hydroxyacyl-[acyl-carrier-protein] dehydratase (n-C18:0) (3HAD180), EC 4.2.1.61, 4.2.1.-, 2.3.1.-
   (R)-3-Hydroxyoctadecanoyl-[acyl-carrier protein] -> H2O + Trans-octadec-2-enoyl-[acyl-carrier protein]  (cytosol)
   Genes: fabA or fabZ

31. Enoyl-[acyl-carrier-protein] reductase (NADH) (n-C18:0) (EAR180x), EC 1.3.1.9
   H+ + NADH + Trans-octadec-2-enoyl-[acyl-carrier protein] -> NAD+ + Octadecanoyl-ACP (n-C18:0ACP)  (cytosol)
   Genes: fabI

32. Enoyl-[acyl-carrier-protein] reductase (NADPH) (n-C18:0) (EAR180y), EC 1.3.1.10
   H+ + NADPH + Trans-octadec-2-enoyl-[acyl-carrier protein] -> NADP+ + Octadecanoyl-ACP (n-C18:0ACP)  (cytosol)
   Genes: fabI

33. Acyl-[acyl-carrier-protein] synthetase (n-C14:0) (AACPS1), EC 6.2.1.20
   Acyl carrier protein + ATP + Tetradecanoate (n-C14:0) -> AMP + Myristoyl-ACP (n-C14:0ACP) + Diphosphate  (cytosol)
   Genes: aas and acpP

34. Fatty-acyl-ACP hydrolase (FA140ACPHi), EC 3.1.2.14
   H2O + Myristoyl-ACP (n-C14:0ACP) -> Acyl carrier protein + H+ + Tetradecanoate (n-C14:0)  (cytosol)
   Genes: acpH

35. Acyl-[acyl-carrier-protein] synthetase  (n-C14:1) (AACPS2), EC 6.2.1.20
   Acyl carrier protein + ATP + Tetradecenoate (n-C14:1) -> AMP + Diphosphate + Cis-tetradec-7-enoyl-[acyl-carrier protein] (n-C14:1)  (cytosol)
   Genes: aas and acpP

36. 3-oxoacyl-[acyl-carrier-protein] synthase (n-C16:1) (3OAS161), EC 2.3.1.41
   H+ + Malonyl-[acyl-carrier protein] + Cis-tetradec-7-enoyl-[acyl-carrier protein] (n-C14:1) -> 3-oxo-cis-palm-9-eoyl-[acyl-carrier protein] + Acyl carrier protein + CO2  (cytosol)
   Genes: fabB

37. 3-oxoacyl-[acyl-carrier-protein] reductase (n-C16:1) (3OAR161), EC 1.1.1.100
   3-oxo-cis-palm-9-eoyl-[acyl-carrier protein] + H+ + NADPH -> (R)-3-hydroxy-cis-palm-9-eoyl-[acyl-carrier protein] + NADP+  (cytosol)
   Genes: fabG

38. 3-hydroxyacyl-[acyl-carrier-protein] dehydratase (n-C16:1) (3HAD161), EC 4.2.1.61
   (R)-3-hydroxy-cis-palm-9-eoyl-[acyl-carrier protein] -> H2O + Trans-3-cis-9-palmitoleoyl-[acyl-carrier protein]  (cytosol)
   Genes: fabZ or fabA

39. Enoyl-[acyl-carrier-protein] reductase (NADH) (n-C16:1) (EAR161x), EC 1.3.1.9
   H+ + NADH + Trans-3-cis-9-palmitoleoyl-[acyl-carrier protein] -> Cis-hexadec-9-enoyl-[acyl-carrier protein] (n-C16:1) + NAD+  (cytosol)
   Genes: fabI

40. 3-oxoacyl-[acyl-carrier-protein] synthase (n-C18:1) (3OAS181), EC 2.3.1.179
   H+ + Cis-hexadec-9-enoyl-[acyl-carrier protein] (n-C16:1) + Malonyl-[acyl-carrier protein] -> 3-oxo-cis-vacc-11-enoyl-[acyl-carrier protein] + Acyl carrier protein + CO2  (cytosol)
   Genes: fabF

41. 3-oxoacyl-[acyl-carrier-protein] reductase (n-C18:1) (3OAR181), EC 1.1.1.100
   3-oxo-cis-vacc-11-enoyl-[acyl-carrier protein] + H+ + NADPH -> (R)-3-hydroxy-cis-vacc-11-enoyl-[acyl-carrier protein] + NADP+  (cytosol)
   Genes: fabG

42. 3-hydroxyacyl-[acyl-carrier-protein] dehydratase (n-C18:1) (3HAD181), EC 4.2.1.61
   (R)-3-hydroxy-cis-vacc-11-enoyl-[acyl-carrier protein] -> H2O + Trans-3-cis-11-vacceoyl-[acyl-carrier protein]  (cytosol)
   Genes: fabA or fabZ

43. Enoyl-[acyl-carrier-protein] reductase (NADH) (n-C18:1) (EAR181x), EC 1.3.1.9
   H+ + NADH + Trans-3-cis-11-vacceoyl-[acyl-carrier protein] -> NAD+ + Cis-octadec-11-enoyl-[acyl-carrier protein] (n-C18:1)  (cytosol)
   Genes: fabI

44. Enoyl-[acyl-carrier-protein] reductase (NADPH) (n-C18:1) (EAR181y), EC 1.3.1.10
   H+ + NADPH + Trans-3-cis-11-vacceoyl-[acyl-carrier protein] -> NADP+ + Cis-octadec-11-enoyl-[acyl-carrier protein] (n-C18:1)  (cytosol)
   Genes: fabI

45. Acyl-[acyl-carrier-protein] synthetase  (n-C16:0) (AACPS3), EC 6.2.1.20
   Acyl carrier protein + ATP + Hexadecanoate (n-C16:0) -> AMP + Palmitoyl-ACP (n-C16:0ACP) + Diphosphate  (cytosol)
   Genes: aas and acpP

46. Fatty-acyl-ACP hydrolase (FA160ACPHi), EC 3.1.2.14
   H2O + Palmitoyl-ACP (n-C16:0ACP) -> Acyl carrier protein + H+ + Hexadecanoate (n-C16:0)  (cytosol)
   Genes: acpH

47. Acyl-[acyl-carrier-protein] synthetase  (n-C16:1) (AACPS4)
   Acyl carrier protein + ATP + Hexadecenoate (n-C16:1) -> AMP + Cis-hexadec-9-enoyl-[acyl-carrier protein] (n-C16:1) + Diphosphate  (cytosol)
   Genes: aas and acpP

48. Fatty-acyl-ACP hydrolase (FA161ACPHi), EC 3.1.2.14
   H2O + Cis-hexadec-9-enoyl-[acyl-carrier protein] (n-C16:1) -> Acyl carrier protein + H+ + Hexadecenoate (n-C16:1)  (cytosol)
   Genes: acpH

49. Acyl-[acyl-carrier-protein] synthetase  (n-C18:1) (AACPS5)
   Acyl carrier protein + ATP + Octadecenoate (n-C18:1) -> AMP + Cis-octadec-11-enoyl-[acyl-carrier protein] (n-C18:1) + Diphosphate  (cytosol)
   Genes: aas and acpP

50. Acyl-[acyl-carrier-protein] synthetase  (n-C18:0) (AACPS6), EC 6.2.1.20
   Acyl carrier protein + ATP + Octadecanoate (n-C18:0) -> AMP + Octadecanoyl-ACP (n-C18:0ACP) + Diphosphate  (cytosol)
   Genes: aas and acpP

51. Acyl-[acyl-carrier-protein] synthetase  (n-C12:0) (AACPS7), EC 6.2.1.
   Acyl carrier protein + ATP + Dodecanoate (n-C12:0) -> AMP + Dodecanoyl-ACP (n-C12:0ACP) + Diphosphate  (cytosol)
   Genes: aas and acpP

52. Fatty-acyl-ACP hydrolase (FA120ACPHi), EC 3.1.2.21
   Dodecanoyl-ACP (n-C12:0ACP) + H2O -> Acyl carrier protein + Dodecanoate (n-C12:0) + H+  (cytosol)
   Genes: acpH

53. Acyl-[acyl-carrier-protein] synthetase  (n-C10:0) (AACPS8), EC 6.2.1.20
   Acyl carrier protein + ATP + Decanoate (n-C10:0) -> AMP + Decanoyl-ACP (n-C10:0ACP) + Diphosphate  (cytosol)
   Genes: aas and acpP

54. Fatty-acyl-ACP hydrolase (FA100ACPHi), EC 3.1.2.21
   Decanoyl-ACP (n-C10:0ACP) + H2O -> Acyl carrier protein + Decanoate (n-C10:0) + H+  (cytosol)
   Genes: acpH

55. Acyl-[acyl-carrier-protein] synthetase  (n-C8:0) (AACPS9), EC 6.2.1.
   Acyl carrier protein + ATP + Octanoate (n-C8:0) -> AMP + Octanoyl-ACP (n-C8:0ACP) + Diphosphate  (cytosol)
   Genes: aas and acpP

56. Fatty-acyl-ACP hydrolase (FA80ACPHi), EC 3.1.2.21
   H2O + Octanoyl-ACP (n-C8:0ACP) -> Acyl carrier protein + H+ + Octanoate (n-C8:0)  (cytosol)
   Genes: acpH

57. Enoyl-[acyl-carrier-protein] reductase (NADPH) (n-C16:1) (EAR161y), EC 1.3.1.10
   H+ + NADPH + Trans-3-cis-9-palmitoleoyl-[acyl-carrier protein] -> Cis-hexadec-9-enoyl-[acyl-carrier protein] (n-C16:1) + NADP+  (cytosol)
   Genes: fabI

58. Fatty-acyl-ACP hydrolase (FA141ACPHi), EC 3.1.2.14
   H2O + Cis-tetradec-7-enoyl-[acyl-carrier protein] (n-C14:1) -> Acyl carrier protein + H+ + Tetradecenoate (n-C14:1)  (cytosol)
   Genes: acpH

59. Enoyl-[acyl-carrier-protein] reductase (NADPH) (n-C16:0) (EAR160y), EC 1.3.1.10
   H+ + NADPH + Trans-Hexadec-2-enoyl-[acyl-carrier protein] -> NADP+ + Palmitoyl-ACP (n-C16:0ACP)  (cytosol)
   Genes: fabI

60. Enoyl-[acyl-carrier-protein] reductase (NADPH) (n-C14:0) (EAR140y), EC 2.3.1.86
   H+ + NADPH + Trans-Tetradec-2-enoyl-[acyl-carrier protein] -> Myristoyl-ACP (n-C14:0ACP) + NADP+  (cytosol)
   Genes: fabI

61. Enoyl-[acyl-carrier-protein] reductase (NADPH) (n-C12:0) (EAR120y), EC 2.3.1.86
   H+ + NADPH + Trans-Dodec-2-enoyl-[acyl-carrier protein] -> Dodecanoyl-ACP (n-C12:0ACP) + NADP+  (cytosol)
   Genes: fabI

62. Enoyl-[acyl-carrier-protein] reductase (NADPH) (n-C10:0) (EAR100y), EC 2.3.1.86
   H+ + NADPH + Trans-Dec-2-enoyl-[acyl-carrier protein] -> Decanoyl-ACP (n-C10:0ACP) + NADP+  (cytosol)
   Genes: fabI

63. Trans-2-decenoyl-ACP isomerase (T2DECAI)
   Trans-Dec-2-enoyl-[acyl-carrier protein] <-> Cis-dec-3-enoyl-[acyl-carrier protein] (n-C10:1)  (cytosol)
   Genes: fabA

64. 3-oxoacyl-[acyl-carrier-protein] synthase (n-C12:1) (3OAS121), EC 2.3.1.41
   Cis-dec-3-enoyl-[acyl-carrier protein] (n-C10:1) + H+ + Malonyl-[acyl-carrier protein] -> 3-oxo-cis-dodec-5-enoyl-[acyl-carrier protein] + Acyl carrier protein + CO2  (cytosol)
   Genes: fabB

65. 3-oxoacyl-[acyl-carrier-protein] reductase (n-C12:1) (3OAR121), EC 1.1.1.100
   3-oxo-cis-dodec-5-enoyl-[acyl-carrier protein] + H+ + NADPH -> (R)-3-hydroxy-cis-dodec-5-enoyl-[acyl-carrier protein] + NADP+  (cytosol)
   Genes: fabG

66. 3-hydroxyacyl-[acyl-carrier-protein] dehydratase (n-C12:1) (3HAD121), EC 4.2.1.61
   (R)-3-hydroxy-cis-dodec-5-enoyl-[acyl-carrier protein] -> H2O + Trans-3-cis-5-dodecenoyl-[acyl-carrier protein]  (cytosol)
   Genes: fabZ or fabA

67. Enoyl-[acyl-carrier-protein] reductase (NADH) (n-C12:1) (EAR121x), EC 1.3.1.9
   H+ + NADH + Trans-3-cis-5-dodecenoyl-[acyl-carrier protein] -> Cis-dodec-5-enoyl-[acyl-carrier protein] (n-C12:1) + NAD+  (cytosol)
   Genes: fabI

68. 3-oxoacyl-[acyl-carrier-protein] synthase (n-C14:1) (3OAS141), EC 2.3.1.41
   Cis-dodec-5-enoyl-[acyl-carrier protein] (n-C12:1) + H+ + Malonyl-[acyl-carrier protein] -> 3-oxo-cis-myristol-7-eoyl-[acyl-carrier protein] + Acyl carrier protein + CO2  (cytosol)
   Genes: fabB

69. 3-oxoacyl-[acyl-carrier-protein] reductase (n-C14:1) (3OAR141), EC 1.1.1.100
   3-oxo-cis-myristol-7-eoyl-[acyl-carrier protein] + H+ + NADPH -> (R)-3-hydroxy-cis-myristol-7-eoyl-[acyl-carrier protein] + NADP+  (cytosol)
   Genes: fabG

70. 3-hydroxyacyl-[acyl-carrier-protein] dehydratase (n-C14:1) (3HAD141), EC 4.2.1.61
   (R)-3-hydroxy-cis-myristol-7-eoyl-[acyl-carrier protein] -> H2O + Trans-3-cis-7-myristoleoyl-[acyl-carrier protein]  (cytosol)
   Genes: fabA or fabZ

71. Enoyl-[acyl-carrier-protein] reductase (NADH) (n-C14:1) (EAR141x), EC 1.3.1.9
   H+ + NADH + Trans-3-cis-7-myristoleoyl-[acyl-carrier protein] -> NAD+ + Cis-tetradec-7-enoyl-[acyl-carrier protein] (n-C14:1)  (cytosol)
   Genes: fabI

72. Enoyl-[acyl-carrier-protein] reductase (NADPH) (n-C14:1) (EAR141y), EC 1.3.1.10
   H+ + NADPH + Trans-3-cis-7-myristoleoyl-[acyl-carrier protein] -> NADP+ + Cis-tetradec-7-enoyl-[acyl-carrier protein] (n-C14:1)  (cytosol)
   Genes: fabI

73. Enoyl-[acyl-carrier-protein] reductase (NADPH) (n-C12:1) (EAR121y), EC 1.3.1.10
   H+ + NADPH + Trans-3-cis-5-dodecenoyl-[acyl-carrier protein] -> Cis-dodec-5-enoyl-[acyl-carrier protein] (n-C12:1) + NADP+  (cytosol)
   Genes: fabI

74. Enoyl-[acyl-carrier-protein] reductase (NADPH) (n-C8:0) (EAR80y), EC 2.3.1.86
   H+ + NADPH + Trans-Oct-2-enoyl-[acyl-carrier protein] -> NADP+ + Octanoyl-ACP (n-C8:0ACP)  (cytosol)
   Genes: fabI

75. Enoyl-[acyl-carrier-protein] reductase (NADPH) (n-C6:0) (EAR60y), EC 2.3.1.86
   H+ + NADPH + Trans-Hex-2-enoyl-[acyl-carrier protein] -> Hexanoyl-ACP (n-C6:0ACP) + NADP+  (cytosol)
   Genes: fabI

76. Enoyl-[acyl-carrier-protein] reductase (NADPH) (n-C4:0) (EAR40y), EC 2.3.1.86
   But-2-enoyl-[acyl-carrier protein] + H+ + NADPH -> Butyryl-ACP (n-C4:0ACP) + NADP+  (cytosol)
   Genes: fabI

77. D-alanine-D-alanine ligase (reversible) (ALAALAr), EC 6.3.2.4
   2 D-Alanine + ATP <-> ADP + D-Alanyl-D-alanine + H+ + Phosphate  (cytosol)
   Genes: ddlA or ddlB

78. UDP-N-acetylmuramoyl-L-alanyl-D-glutamyl-meso-2,6-diaminopimeloyl-D-alanyl-D-alanine synthetase (UGMDDS), EC 6.3.2.10
   D-Alanyl-D-alanine + ATP + UDP-N-acetylmuramoyl-L-alanyl-D-gamma-glutamyl-meso-2,6-diaminopimelate -> ADP + H+ + Phosphate + UDP-N-acetylmuramoyl-L-alanyl-D-glutamyl-meso-2,6-diaminopimeloyl-D-alanyl-D-alanine  (cytosol)
   Genes: murF

79. Phospho-N-acetylmuramoyl-pentapeptide-transferase (meso-2,6-diaminopimelate) (PAPPT3), EC 2.7.8.13
   Undecaprenyl phosphate + UDP-N-acetylmuramoyl-L-alanyl-D-glutamyl-meso-2,6-diaminopimeloyl-D-alanyl-D-alanine -> Undecaprenyl-diphospho-N-acetylmuramoyl-L-alanyl-D-glutamyl-meso-2,6-diaminopimeloyl-D-alanyl-D-alanine + UMP  (cytosol)
   Genes: mraY

80. UDP-N-acetylglucosamine-N-acetylmuramyl-(pentapeptide)pyrophosphoryl-undecaprenol N-acetylglucosamine transferase (UAGPT3), EC 2.4.1.227
   UDP-N-acetyl-D-glucosamine + Undecaprenyl-diphospho-N-acetylmuramoyl-L-alanyl-D-glutamyl-meso-2,6-diaminopimeloyl-D-alanyl-D-alanine -> H+ + Undecaprenyl-diphospho-N-acetylmuramoyl-(N-acetylglucosamine)-L-ala-D-glu-meso-2,6-diaminopimeloyl-D-ala-D-ala + UDP  (cytosol)
   Genes: murG

81. Fatty-acid-CoA ligase (decanoate transport via vectoral Co-A coupling) (FACOAL100t2pp)
   ATP [cytosol] + CoA [cytosol] + Decanoate (n-C10:0) [periplasm] + H+ [periplasm] -> AMP [cytosol] + Decanoyl-CoA (n-C10:0CoA) [cytosol] + H+ [cytosol] + Diphosphate [cytosol]
   Genes: fadD or ydiD

82. Fatty-acid-CoA thioesterase (decanoate) (FACOAE100), EC 3.1.2.2
   Decanoyl-CoA (n-C10:0CoA) + H2O -> CoA + Decanoate (n-C10:0) + H+  (cytosol)
   Genes: tesB

83. Fatty-acid-CoA ligase (dodecanoate transport via vectoral Co-A coupling) (FACOAL120t2pp)
   ATP [cytosol] + CoA [cytosol] + Dodecanoate (n-C12:0) [periplasm] + H+ [periplasm] -> AMP [cytosol] + Dodecanoyl-CoA (n-C12:0CoA) [cytosol] + H+ [cytosol] + Diphosphate [cytosol]
   Genes: ydiD or fadD

84. Fatty-acid-CoA thioesterase (dodecanoate) (FACOAE120), EC 3.1.2.2
   Dodecanoyl-CoA (n-C12:0CoA) + H2O -> CoA + Dodecanoate (n-C12:0) + H+  (cytosol)
   Genes: tesB

85. Fatty-acid-CoA ligase (tetradecanoate transport via vectoral Co-A coupling) (FACOAL140t2pp)
   ATP [cytosol] + CoA [cytosol] + H+ [periplasm] + Tetradecanoate (n-C14:0) [periplasm] -> AMP [cytosol] + H+ [cytosol] + Diphosphate [cytosol] + Tetradecanoyl-CoA (n-C14:0CoA) [cytosol]
   Genes: ydiD or fadD

86. Fatty-acid-CoA thioesterase (tetradecanoate) (FACOAE140), EC 3.1.2.2
   H2O + Tetradecanoyl-CoA (n-C14:0CoA) -> CoA + H+ + Tetradecanoate (n-C14:0)  (cytosol)
   Genes: tesB

87. Fatty-acid-CoA ligase (tetradecenoate transport via vectoral Co-A coupling) (FACOAL141t2pp)
   ATP [cytosol] + CoA [cytosol] + H+ [periplasm] + Tetradecenoate (n-C14:1) [periplasm] -> AMP [cytosol] + H+ [cytosol] + Diphosphate [cytosol] + Tetradecenoyl-CoA (n-C14:1CoA) [cytosol]
   Genes: ydiD or fadD

88. Fatty-acid-CoA thioesterase (tetradecenoate) (FACOAE141)
   H2O + Tetradecenoyl-CoA (n-C14:1CoA) -> CoA + H+ + Tetradecenoate (n-C14:1)  (cytosol)
   Genes: tesB

89. Fatty-acid-CoA ligase (hexadecanoate transport via vectoral Co-A coupling) (FACOAL160t2pp)
   ATP [cytosol] + CoA [cytosol] + H+ [periplasm] + Hexadecanoate (n-C16:0) [periplasm] -> AMP [cytosol] + H+ [cytosol] + Palmitoyl-CoA (n-C16:0CoA) [cytosol] + Diphosphate [cytosol]
   Genes: ydiD or fadD

90. Fatty-acid-CoA thioesterase (hexadecanoate) (FACOAE160), EC 3.1.2.22, 3.1.2.2
   H2O + Palmitoyl-CoA (n-C16:0CoA) -> CoA + H+ + Hexadecanoate (n-C16:0)  (cytosol)
   Genes: tesB

91. Fatty-acid-CoA ligase (hexadecenoate transport via vectoral Co-A coupling) (FACOAL161t2pp)
   ATP [cytosol] + CoA [cytosol] + H+ [periplasm] + Hexadecenoate (n-C16:1) [periplasm] -> AMP [cytosol] + H+ [cytosol] + Hexadecenoyl-CoA (n-C16:1CoA) [cytosol] + Diphosphate [cytosol]
   Genes: fadD or ydiD

92. Fatty-acid-CoA thioesterase (hexadecenoate) (FACOAE161)
   H2O + Hexadecenoyl-CoA (n-C16:1CoA) -> CoA + H+ + Hexadecenoate (n-C16:1)  (cytosol)
   Genes: tesB

93. Fatty-acid-CoA ligase (octadecanoate transport via vectoral Co-A coupling) (FACOAL180t2pp)
   ATP [cytosol] + CoA [cytosol] + H+ [periplasm] + Octadecanoate (n-C18:0) [periplasm] -> AMP [cytosol] + H+ [cytosol] + Diphosphate [cytosol] + Stearoyl-CoA (n-C18:0CoA) [cytosol]
   Genes: ydiD or fadD

94. Fatty-acid-CoA thioesterase (octadecanoate) (FACOAE180), EC 3.1.2.2
   H2O + Stearoyl-CoA (n-C18:0CoA) -> CoA + H+ + Octadecanoate (n-C18:0)  (cytosol)
   Genes: tesB

95. Fatty-acid-CoA ligase (octadecenoate transport via vectoral Co-A coupling) (FACOAL181t2pp)
   ATP [cytosol] + CoA [cytosol] + H+ [periplasm] + Octadecenoate (n-C18:1) [periplasm] -> AMP [cytosol] + H+ [cytosol] + Octadecenoyl-CoA (n-C18:1CoA) [cytosol] + Diphosphate [cytosol]
   Genes: fadD or ydiD

96. Fatty-acid-CoA thioesterase (octadecenoate) (FACOAE181)
   H2O + Octadecenoyl-CoA (n-C18:1CoA) -> CoA + H+ + Octadecenoate (n-C18:1)  (cytosol)
   Genes: tesB

97. Fatty-acid-CoA ligase (hexanoate transport via vectoral Co-A coupling) (FACOAL60t2pp)
   ATP [cytosol] + CoA [cytosol] + H+ [periplasm] + Hexanoate (n-C6:0) [periplasm] -> AMP [cytosol] + H+ [cytosol] + Hexanoyl-CoA (n-C6:0CoA) [cytosol] + Diphosphate [cytosol]
   Genes: fadD or ydiD

98. Fatty-acid-CoA thioesterase (hexanoate) (FACOAE60)
   H2O + Hexanoyl-CoA (n-C6:0CoA) -> CoA + H+ + Hexanoate (n-C6:0)  (cytosol)
   Genes: tesB

99. Fatty-acid-CoA ligase (octanoate transport via vectoral Co-A coupling) (FACOAL80t2pp)
   ATP [cytosol] + CoA [cytosol] + H+ [periplasm] + Octanoate (n-C8:0) [periplasm] -> AMP [cytosol] + H+ [cytosol] + Octanoyl-CoA (n-C8:0CoA) [cytosol] + Diphosphate [cytosol]
   Genes: fadD or ydiD

100. Fatty-acid-CoA thioesterase (octanoate) (FACOAE80)
   H2O + Octanoyl-CoA (n-C8:0CoA) -> CoA + H+ + Octanoate (n-C8:0)  (cytosol)
   Genes: tesB

101. Glucosamine-1-phosphate N-acetyltransferase (G1PACT), EC 2.3.1.4, 2.3.1.157
   Acetyl-CoA + D-Glucosamine 1-phosphate -> N-Acetyl-D-glucosamine 1-phosphate + CoA + H+  (cytosol)
   Genes: glmU

102. UDP-N-acetylglucosamine diphosphorylase (UAGDP), EC 2.7.7.23
   N-Acetyl-D-glucosamine 1-phosphate + H+ + UTP -> Diphosphate + UDP-N-acetyl-D-glucosamine  (cytosol)
   Genes: glmU

103. UDP-N-acetylglucosamine:undecaprenylphosphate N-acetylglucosamine -1-phosphate transferase (ACGAMT)
   UDP-N-acetyl-D-glucosamine + Undecaprenyl phosphate -> UMP + Undecaprenyl diphospho N-acetyl-glucosamine  (cytosol)
   Genes: rfe

104. UDP-N-acetyl-D-mannosaminuronic acid transferase (ACMAMUT), EC 2.4.1.180
   UDP-N-acetyl-D-mannosaminouronate + Undecaprenyl diphospho N-acetyl-glucosamine -> H+ + UDP + Undecaprenyl-diphospho-N-acetylglucosamine-N-acetylmannosaminuronate  (cytosol)
   Genes: wecG

105. DTDP-N-4-acetamido-4,6-dideoxy-D-galactose transferase (AADDGT), EC 2.4.1.325
   DTDP-4-acetamido-4,6-dideoxy-D-galactose + Undecaprenyl-diphospho-N-acetylglucosamine-N-acetylmannosaminuronate -> DTDP + H+ + Undecaprenyl-diphospho N-acetylglucosamine-N-acetylmannosaminuronate-N-acetamido-4,6-dideoxy-D-galactose  (cytosol)
   Genes: yifM

106. UDP-N-acetylglucosamine 2-epimerase (UAG2E), EC 5.1.3.14
   UDP-N-acetyl-D-glucosamine <-> UDP-N-acetyl-D-mannosamine  (cytosol)
   Genes: wecB

107. UDP-N-acetyl-D-mannosamine oxidoreductase (UACMAMO), EC 1.1.1.336
   H2O + 2 NAD+ + UDP-N-acetyl-D-mannosamine -> 3 H+ + 2 NADH + UDP-N-acetyl-D-mannosaminouronate  (cytosol)
   Genes: wecC

108. UDP-N-acetylglucosamine 1-carboxyvinyltransferase (UAGCVT), EC 2.5.1.7
   Phosphoenolpyruvate + UDP-N-acetyl-D-glucosamine -> Phosphate + UDP-N-acetyl-3-O-(1-carboxyvinyl)-D-glucosamine  (cytosol)
   Genes: murA

109. UDP-N-acetylenolpyruvoylglucosamine reductase (UAPGR), EC 1.3.1.98
   H+ + NADPH + UDP-N-acetyl-3-O-(1-carboxyvinyl)-D-glucosamine -> NADP+ + UDP-N-acetylmuramate  (cytosol)
   Genes: murB

110. UDP-N-acetylmuramoyl-L-alanine synthetase (UAMAS), EC 6.3.2.8
   L-Alanine + ATP + UDP-N-acetylmuramate -> ADP + H+ + Phosphate + UDP-N-acetylmuramoyl-L-alanine  (cytosol)
   Genes: murC

111. UDP-N-acetylmuramoyl-L-alanyl-D-glutamate synthetase (UAMAGS), EC 6.3.2.9
   ATP + D-Glutamate + UDP-N-acetylmuramoyl-L-alanine -> ADP + H+ + Phosphate + UDP-N-acetylmuramoyl-L-alanyl-D-glutamate  (cytosol)
   Genes: murD

112. UDP-N-acetylmuramoyl-L-alanyl-D-glutamyl-meso-2,6-diaminopimelate synthetase (UAAGDS), EC 6.3.2.13
   Meso-2,6-Diaminoheptanedioate + ATP + UDP-N-acetylmuramoyl-L-alanyl-D-glutamate -> ADP + H+ + Phosphate + UDP-N-acetylmuramoyl-L-alanyl-D-gamma-glutamyl-meso-2,6-diaminopimelate  (cytosol)
   Genes: murE

113. Glucose-1-phosphate thymidylyltransferase (G1PTT), EC 2.7.7.24
   DTTP + D-Glucose 1-phosphate + H+ -> DTDPglucose + Diphosphate  (cytosol)
   Genes: rfbA or rffH

114. DTDPglucose 4,6-dehydratase (TDPGDH), EC 4.2.1.46
   DTDPglucose -> DTDP-4-dehydro-6-deoxy-D-glucose + H2O  (cytosol)
   Genes: rffG or rfbB

115. DTDP-4-amino-4,6-dideoxy-D-glucose transaminase (TDPAGTA), EC 2.6.1.59
   DTDP-4-dehydro-6-deoxy-D-glucose + L-Glutamate -> 2-Oxoglutarate + DTDP-4-amino-4,6-dideoxy-D-galactose  (cytosol)
   Genes: wecE

116. DTDP-4-amino-4,6-dideoxy-D-glucose acetyltransferase (TDPADGAT), EC 2.3.1.210
   Acetyl-CoA + DTDP-4-amino-4,6-dideoxy-D-galactose -> CoA + DTDP-4-acetamido-4,6-dideoxy-D-galactose + H+  (cytosol)
   Genes: wecD

117. DTDP-4-dehydrorhamnose 3,5-epimerase (TDPDRE), EC 5.1.3.13
   DTDP-4-dehydro-6-deoxy-D-glucose -> DTDP-4-dehydro-6-deoxy-L-mannose  (cytosol)
   Genes: rfbC

118. DTDP-4-dehydrorhamnose reductase (TDPDRR), EC 1.1.1.133
   DTDP-4-dehydro-6-deoxy-L-mannose + H+ + NADPH -> DTDP-L-rhamnose + NADP+  (cytosol)
   Genes: rfbD

119. UTP-glucose-1-phosphate uridylyltransferase (irreversible) (GALUi), EC 2.7.7.9, 2.7.7.64
   D-Glucose 1-phosphate + H+ + UTP -> Diphosphate + UDPglucose  (cytosol)
   Genes: galU

120. Glutamate racemase (GLUR), EC 5.1.1.3
   D-Glutamate <-> L-Glutamate  (cytosol)
   Genes: murI

121. Glutamine-fructose-6-phosphate transaminase (GF6PTA), EC 2.6.1.16
   D-Fructose 6-phosphate + L-Glutamine -> D-Glucosamine 6-phosphate + L-Glutamate  (cytosol)
   Genes: glmS

122. Phosphoglucosamine mutase (PGAMT), EC 5.4.2.10
   D-Glucosamine 1-phosphate <-> D-Glucosamine 6-phosphate  (cytosol)
   Genes: mrsA

123. Myo-inositol 1-phosphatase (MI1PP), EC 3.1.3.25
   H2O + 1D-myo-Inositol 1-phosphate -> Myo-Inositol + Phosphate  (cytosol)
   Genes: suhB

124. Undecaprenyl-diphosphatase (UDCPDP)
   H2O + Undecaprenyl diphosphate -> H+ + Phosphate + Undecaprenyl phosphate  (cytosol)
   Genes: ybjG or pgpB or bacA

125. Undecaprenyl phosphate 4-amino-4-deoxy L-arabinose synthase (UPLA4NT)
   Undecaprenyl phosphate + Uridine 5''-diphospho-{beta}-4-deoxy-4-amino-L-arabinose -> Undecaprenyl phosphate-4-amino-4-deoxy-L-arabinose + UDP  (cytosol)
   Genes: SFV_2324

126. Undecaprenyl-diphosphatase (periplasm) (UDCPDPpp)
   H2O + Undecaprenyl diphosphate -> H+ + Phosphate + Undecaprenyl phosphate  (periplasm)
   Genes: pgpB or bacA or ybjG

127. GDP-4-dehydro-6-deoxy-D-mannose epimerase (GDMANE), EC 5
   GDP-4-dehydro-6-deoxy-D-mannose -> GDP-4-oxo-L-fucose  (cytosol)
   Genes: wcaG

128. GDP-4-oxo-L-fucose reductase (GOFUCR), EC 1.1.1.271
   GDP-4-oxo-L-fucose + H+ + NADPH -> GDP-L-fucose + NADP+  (cytosol)
   Genes: wcaG

129. GDP-mannose mannosyl hydrolase (GDPMNH)
   GDP-D-mannose + H2O -> GDP + H+ + D-Mannose  (cytosol)
   Genes: wcaH

130. GDP-mannose phyrophosphatase (GDPMNP), EC 3.6.1.-, 3.6.1.21
   GDP-D-mannose + H2O -> GMP + 2 H+ + D-Mannose 1-phosphate  (cytosol)
   Genes: yffH

131. Mannose-1-phosphate guanylyltransferase (GDP) (MAN1PT2), EC 2.7.7.22
   GDP + H+ + D-Mannose 1-phosphate -> GDP-D-mannose + Phosphate  (cytosol)
   Genes: cpsB

132. GDP-D-mannose dehydratase (GMAND), EC 4.2.1.47
   GDP-D-mannose -> GDP-4-dehydro-6-deoxy-D-mannose + H2O  (cytosol)
   Genes: gmd

Genes: fabA, fabZ, fabG, fabB, fabF, aas, acpP, yifM, rfe, wecG, ddlA, ddlB, fabI, acpH, tesB, fadD, ydiD, glmU, rfbA, rffH, galU, wcaG, wcaH, murI, yffH, glmS, gmd, cpsB, suhB, mrsA, mraY, wecD, wecE, rfbD, rffG, rfbB, murE, wecC, murF, wecB, murA, murG, murD, murC, murB, ybjG, pgpB, bacA, rfbC, SFV_2324